Pathway figure: Synthetic Methods for the Preparation of Conformationally Restricted Analogues of Nicotine
Paper: Synthetic Methods for the Preparation of Conformationally Restricted Analogues of Nicotine. Biswajit Panda, et al. Molecules. 2021 Dec;26(24):7544. PMC8706964, SF5

Caption: Synthesis of conformationally restricted nicotine analogue 7 reported in 2005 by Panda et al. []. The catalytic species involved in the synthetic pathway are indicated in blue.
